LINC02249 (Homo sapiens): relations recorded in Comparative Toxicogenomics Database

LINC02249 is affected by N-methyl-4-phenylpyridinium [PMID 24810058]; benzo[a]pyrene [PMID 27901495]; valproic acid [PMID 29154799].